L-methionine biosynthesis via de novo pathway in Lactococcus lactis subsp. lactis (strain IL1403) (Streptococcus lactis)

Class: Amino-acid biosynthesis

Sub-pathway: L-homocysteine from L-cystathionine
Step 1 of 1: Cystathionine beta-lyase, gene metC (LL0781), UniProt P0A4K2, EC 4.4.1.13
  L,L-cystathionine + H2O = L-homocysteine + pyruvate + NH4(+) [RHEA:13965]
  an S-substituted L-cysteine + H2O = a thiol + pyruvate + NH4(+) [RHEA:18121]
  Cofactors: pyridoxal 5'-phosphate
  Location: Cytoplasm

Sub-pathway: L-homoserine from L-aspartate
Step 3 of 3: Homoserine dehydrogenase, gene hom (LL1159), UniProt Q9CGD8, EC 1.1.1.3
  L-aspartate 4-semialdehyde + NADPH + H(+) => L-homoserine + NADP(+) [RHEA:15761]
  L-aspartate 4-semialdehyde + NADH + H(+) => L-homoserine + NAD(+) [RHEA:15757]
  Cofactors: a metal cation
  Function: Catalyzes the conversion of L-aspartate-beta-semialdehyde (L-Asa) to L-homoserine (L-Hse), the third step in the biosynthesis of threonine and methionine from aspartate.
  Evidence for the pathway: by similarity

Sub-pathway: L-methionine from L-homocysteine (MetE route)
Step 1 of 1: 5-methyltetrahydropteroyltriglutamate--homocysteine methyltransferase, gene metE (LL1255), UniProt Q9CG55, EC 2.1.1.14
  5-methyltetrahydropteroyltri-L-glutamate + L-homocysteine = tetrahydropteroyltri-L-glutamate + L-methionine [RHEA:21196]
  Cofactors: Zn(2+)
  Evidence for the pathway: by sequence model

Sub-pathway: O-acetyl-L-homoserine from L-homoserine
Step 1 of 1: Homoserine O-acetyltransferase, gene metAA (LL1918), UniProt Q9CEC5, EC 2.3.1.31
  L-homoserine + acetyl-CoA = O-acetyl-L-homoserine + CoA [RHEA:13701]
  Location: Cytoplasm
  Evidence for the pathway: by sequence model
